Organism: Saccharomyces cerevisiae S288C
Source: CYC2008 curated catalogue

Subunits:
- SUI1
- TIF11

Method: FRET
References: PMID 12860115

Complex: eIF1/eIF1A/40S complex